GMP biosynthesis in Dinoroseobacter shibae (strain DSM 16493 / NCIMB 14021 / DFL 12)

Class: Purine metabolism

Sub-pathway: GMP from XMP (L-Gln route)
Step 1 of 1: GMP synthase [glutamine-hydrolyzing], gene guaA (Dshi_1587), UniProt A8LKW5, EC 6.3.5.2
  XMP + L-glutamine + ATP + H2O = GMP + L-glutamate + AMP + diphosphate + 2 H(+) [RHEA:11680]
  Function: Catalyzes the synthesis of GMP from XMP.
  Evidence for the pathway: by sequence model
